Reaction catalysed:
- beta-D-fructose 1-phosphate + ATP = beta-D-fructose 1,6-bisphosphate + ADP + H(+)
Rhea reactions: beta-D-fructose 1-phosphate + ATP = beta-D-fructose 1,6-bisphosphate + ADP + H(+) (RHEA:14213)
Cofactors recorded on its proteins: Mg(2+) (1)

Swiss-Prot proteins (13 in 13 organisms):
- Bacillus subtilis (strain 168): fruK (O31714)
- Borreliella burgdorferi (strain ATCC 35210 / DSM 4680 / CIP 102532 / B31) (Borrelia burgdorferi): fruK (O51575)
- Escherichia coli (strain K12): fruK (P0AEW9)
- Escherichia coli O157:H7: fruK (P0AEX1)
- Escherichia coli O6:H1 (strain CFT073 / ATCC 700928 / UPEC): fruK (P0AEX0)
- Haemophilus influenzae (strain ATCC 51907 / DSM 11121 / KW20 / Rd): fruK (P44330)
- Haloferax volcanii (strain ATCC 29605 / DSM 3757 / JCM 8879 / NBRC 14742 / NCIMB 2012 / VKM B-1768 / DS2) (Halobacterium volcanii): pfkB (D4GYE6)
- Mycoplasmoides genitalium (strain ATCC 33530 / DSM 19775 / NCTC 10195 / G37) (Mycoplasma genitalium): fruK (Q49396)
- Mycoplasmoides pneumoniae (strain ATCC 29342 / M129 / Subtype 1) (Mycoplasma pneumoniae): fruK (P75038)
- Rhodobacter capsulatus (Rhodopseudomonas capsulata): fruK (P23386)
- Shigella flexneri: fruK (P0AEX2)
- Vibrio cholerae serotype O1 (strain ATCC 39315 / El Tor Inaba N16961): fruk (Q9KM71)
- Xanthomonas campestris pv. campestris (strain ATCC 33913 / DSM 3586 / NCPPB 528 / LMG 568 / P 25): fruK (P23354)

This is EC 2.7.1.56, 1-phosphofructokinase.
Other names: fructose 1-phosphate kinase
Class: Transferases (EC 2.-.-.-) > Transferring phosphorus-containing groups (EC 2.7.-.-) > Phosphotransferases with an alcohol group as acceptor (EC 2.7.1.-)
Comments:
- ITP, GTP or UTP can replace ATP.
